Anti-apoptosis mechanisms of molecular hydrogen in sepsis
Recent Advances in Studies of Molecular Hydrogen against Sepsis. Peng Qiu, et al. Int J Biol Sci. 2019;15(6):1261-1275. PMC6567800, F6

Anti-apoptosis mechanisms of molecular hydrogen in sepsis. Molecular hydrogen suppresses caspases through several pathways: (a) inhibiting ASK1-MAPKs(p38/JNK/ERK)-Bcl-2 activation by neutralizing ROS or suppressing NF-κB; (b) inhibiting p53 activation induced by ROS; (c) activating the PI3K-AKt-GSK3β signaling pathway. PI3K: phosphatidylinositide 3-kinase; AKt: protein kinase B; GSK3β: glycogen synthase kinase 3 beta; ROS: reactive oxygen species.

Text mining of the figure suggests these Homo sapiens genes: TLR4, MYD88, GSK3B
